46,XX Testicular and ovotesticular DSD
Testicular differentiation in 46,XX DSD: an overview of genetic causes. Maria Tereza Martins Ferrari, et al. Front Endocrinol (Lausanne). 2024;15(NA). PMC11076692, F2

46,XX Testicular and ovotesticular DSD. Loss of the antagonistic balance of the RSPO1/WNT4/β-catenin pathway and the SRY/SOX9/FGF9 pathway can lead to the development of an abnormal gonad. (A) In XX individuals with Yp translocations and the presence of SRY, testicular differentiation can occur. In 46,XX SRY-negative individuals, testicular development may result from different conditions: overexpression of “pro-testicular” factors such as SOX9, SOX3, SOX10, FGF9, DMRT1, and (B) reduced expression of “pro-ovarian” factors such as RSPO1, WNT4, NR2F2. These changes in gene expression can be caused by an increase in the number of gene copies or their regulatory sequences. Additionally, in particular conditions, factors like WT1 and NR5A1 can also promote testicular development in 46,XX individuals. *Indicates genes associated with 46,XX testicular and ovotesticular DSD in humans

Text mining of the figure suggests these Homo sapiens genes: WT1, NR5A1, SRY, NR2F2, CTNNB1, SOX9, FOXL2, DMRT1, FGFR2, FGF9, SOX8, SOX10, SOX3, WNT4, RSPO1
